Pathway figure: Signaling pathways in hair follicle stem cells
Paper: Regulation of signaling pathways in hair follicle stem cells. Xiaoxiang Wang, et al. Burns Trauma. 2022;10:tkac022. PMC9250793, F1
Candidate Homo sapiens genes, from OCR of the figure and alias matching: LRP6, LRP5, CTNNB1, APC

Caption: Mechanism of Wnt/β-catenin signaling pathway. When the Wnt signal is inactivated, the destruction complex ubiquitinates β-catenin to degrade it, and then it is digested in the proteasome. When the Wnt signal is activated, the Wnt protein interacts with Frizzled receptors and lipoprotein receptor-related protein 5/6 (LRP5/6). Axis inhibition protein (Axin) binds to the tail of LRP5/6, and then Disheveled (Dsh) restores the activity of β-catenin by phosphorylating and inhibiting the activity of glycogen synthase kinase-3 (GSK3) so that β-catenin accumulates and enters the nucleus with lymphoid enhancer factor/T-cell factor (LEF/TCF) transcription factors to regulate target gene transcription. β-TrCP/SKP β-transducin repeat-containing protein/s-phase kinase-associated protein
